Mis12, Ccnb1, Cdc14b, Cdh1 mouse PMID:32341029
GO-CAM causal activity model. Organism: Mus musculus.
Gene products: Ccnb1, Cdc14b, Cdh1, Mis12

Activities in causal order:
1. activity of Mis12 [PMID 32341029]
   is causally upstream of or within step 2 (regulation of protein stability) [PMID 32341029]

2. regulation of protein stability
   input: Ccnb1 [PMID 32341029]

3. activity of Mis12 [PMID 32341029]
   is causally upstream of or within cell cycle G2/M phase transition [PMID 32341029]

4. activity of Ccnb1 [PMID 32341029]
   is causally upstream of or within meiotic cell cycle [PMID 32341029]

5. activity of Mis12 [PMID 32341029]
   is causally upstream of or within meiotic cell cycle [PMID 32341029]

6. activity of Cdc14b [PMID 32341029]
   is causally upstream of or within meiotic cell cycle [PMID 32341029]

7. activity of Cdh1 [PMID 32341029]
   is causally upstream of or within meiotic cell cycle [PMID 32341029]